# [histone H3]-lysine4/36 N-trimethyltransferase SMYD
KEGG ortholog K11426
Symbol: SMYD
EC: 2.1.1.354, 2.1.1.357

## Reactions catalysed
- Protein lysine + S-Adenosyl-L-methionine <=> Protein N6-methyl-L-lysine + S-Adenosyl-L-homocysteine (R03875)
- S-Adenosyl-L-methionine + Protein N6-methyl-L-lysine <=> S-Adenosyl-L-homocysteine + Protein N6,N6-dimethyl-L-lysine (R04866)
- S-Adenosyl-L-methionine + Protein N6,N6-dimethyl-L-lysine <=> S-Adenosyl-L-homocysteine + Protein N6,N6,N6-trimethyl-L-lysine (R04867)

## Pathways
- Lysine degradation (map00310)
- Metabolic pathways (map01100)

## Functional classification
- KEGG Orthology (KO) > Brite Hierarchies > Protein families: genetic information processing > Chromosome and associated proteins
- Enzymes > 2. Transferases > 2.1  Transferring one-carbon groups > 2.1.1  Methyltransferases > 2.1.1.354  [histone H3]-lysine4 N-trimethyltransferase
- Enzymes > 2. Transferases > 2.1  Transferring one-carbon groups > 2.1.1  Methyltransferases > 2.1.1.357  [histone H3]-lysine36 N-dimethyltransferase
- Chromosome and associated proteins > Eukaryotic type > Histone modification proteins > HMTs (histone methyltransferases) > HKMTs (histone lysine methyltransferases)

## Genes in model organisms
- Homo sapiens (human): SMYD1, SMYD2, SMYD3
- Mus musculus (house mouse): Smyd1, Smyd2, Smyd3
- Drosophila melanogaster (fruit fly): Smyd3
- Arabidopsis thaliana (thale cress): SDG37
- Rattus norvegicus (rat): Smyd2, Smyd1, Smyd3
- Danio rerio (zebrafish): smyd1a, smyd2a, smyd2b, smyd1b, smyd3
- Oryza sativa japonica (Japanese rice): 9266585

## Cross-references
- GO: 0042800 0046975

## References
- Abu-Farha M et al. The tale of two domains: proteomics and genomics analysis of SMYD2, a new histone methyltransferase. Mol Cell Proteomics 7:560-72 (2008) doi:10.1074/mcp.M700271-MCP200
- Hamamoto R et al. SMYD3 encodes a histone methyltransferase involved in the proliferation of cancer cells. Nat Cell Biol 6:731-40 (2004) doi:10.1038/ncb1151
